copine 4/6/7
KEGG ortholog K24525
Symbol: CPNE4_6_7

## Functional classification
KEGG Orthology (KO) > Brite Hierarchies > Protein families: signaling and cellular processes > Domain-containing proteins not elsewhere classified
Domain-containing proteins not elsewhere classified > Von Willebrand domain-containing proteins > VWA domain-containing proteins

## Genes in model organisms
Homo sapiens (human): CPNE4, CPNE7, CPNE6
Mus musculus (house mouse): Cpne7, Cpne6, Cpne4
Rattus norvegicus (rat): Cpne7, Cpne4, Cpne6
Danio rerio (zebrafish): cpne4b, cpne4a, cpne7

## References
Maitra R et al. Cloning, molecular characterization, and expression analysis of Copine 8. Biochem Biophys Res Commun 303:842-7 (2003) doi:10.1016/s0006-291x(03)00445-5
Nakayama T et al. N-copine: a novel two C2-domain-containing protein with neuronal activity-regulated expression. FEBS Lett 428:80-4 (1998) PMID:9645480
Savino M et al. Characterization of copine VII, a new member of the copine family, and its exclusion as a candidate in sporadic breast cancers with loss of heterozygosity at 16q24.3. Genomics 61:219-26 (1999) doi:10.1006/geno.1999.5958
